Curated chemical-gene interactions, Comparative Toxicogenomics Database
Organism: Homo sapiens

Effects on cell and tissue processes:
- [Ribavirin affects heterocycle metabolic process] which results in increased abundance of the compound, in Lung, Cell Line, Tumor (PMID 36529159)
- [sodium arsenite affects heterocycle metabolic process] which results in decreased abundance of the compound, in Hep G2 Cells (PMID 38734222)

Compound: Pyridoxic Acid (MeSH D011735)
